A KEGG ortholog group

Pathways:
  Viral genome structure (map03230)
  Human T-cell leukemia virus 1 infection (map05166)

Functional classification:
  KEGG Orthology (KO) > Brite Hierarchies > Viral protein families > Viral proteins
  Viral proteins > ssRNA-RT viruses > Human T-cell leukemia virus

The ortholog described above: HTLV-1 capsid protein
KEGG ortholog K25052
Symbol: CA

References:
  Hemonnot B et al. Phosphorylation of the HTLV-1 matrix L-domain-containing protein by virus-associated ERK-2 kinase. Virology 349:430-9 (2006) PMID:16635502
